# glucagon
Organism: Homo sapiens
Source: HGNC, functional category of intercellular communication
Parent category: receptor

Members (6):
1. GCGR, GHRHR, GIPR, GLP1R, GLP2R, SCTR